MNXR112897: diacylglycerol O-acyltransferase

Reaction: a wax ester = a long-chain fatty acyl-CoA
Not balanced or not checked.
EC numbers: 2.3.1.20 (diacylglycerol O-acyltransferase)

The same reaction in each source database:
- KEGG R09474: Long-chain acyl-CoA <=> Wax ester
